ESYT3: pathway-derived functional interactions
Reactome functional interaction network. Organism: Homo sapiens.

ESYT3 is functionally linked, without direction, to [same complex] ESYT1, ESYT2.